UDP-N-acetyl-alpha-D-glucosamine biosynthesis in Acidithiobacillus ferrooxidans (strain ATCC 23270 / DSM 14882 / CIP 104768 / NCIMB 8455) (Ferrobacillus ferrooxidans (strain ATCC 23270))

Class: Nucleotide-sugar biosynthesis

Sub-pathway: N-acetyl-alpha-D-glucosamine 1-phosphate from alpha-D-glucosamine 6-phosphate (route II)
Step 2 of 2: Bifunctional protein GlmU, gene glmU (AFE_3201), UniProt B7JB82, EC 2.7.7.23, 2.3.1.157
  alpha-D-glucosamine 1-phosphate + acetyl-CoA = N-acetyl-alpha-D-glucosamine 1-phosphate + CoA + H(+) [RHEA:13725]
  N-acetyl-alpha-D-glucosamine 1-phosphate + UTP + H(+) = UDP-N-acetyl-alpha-D-glucosamine + diphosphate [RHEA:13509]
  Cofactors: Mg(2+)
  Location: Cytoplasm
  Evidence for the pathway: by sequence model

Sub-pathway: UDP-N-acetyl-alpha-D-glucosamine from N-acetyl-alpha-D-glucosamine 1-phosphate
Step 1 of 1: Bifunctional protein GlmU, gene glmU (AFE_3201), UniProt B7JB82, EC 2.7.7.23, 2.3.1.157
  alpha-D-glucosamine 1-phosphate + acetyl-CoA = N-acetyl-alpha-D-glucosamine 1-phosphate + CoA + H(+) [RHEA:13725]
  N-acetyl-alpha-D-glucosamine 1-phosphate + UTP + H(+) = UDP-N-acetyl-alpha-D-glucosamine + diphosphate [RHEA:13509]
  Cofactors: Mg(2+)
  Location: Cytoplasm
  Function: Catalyzes the last two sequential reactions in the de novo biosynthetic pathway for UDP-N-acetylglucosamine (UDP-GlcNAc). The C-terminal domain catalyzes the transfer of acetyl group from acetyl coenzyme A to glucosamine-1-phosphate (GlcN-1-P) to produce N-acetylglucosamine-1-phosphate (GlcNAc-1-P), which is converted into UDP-GlcNAc by the transfer of uridine 5-monophosphate (from uridine 5-triphosphate), a reaction catalyzed by the N-terminal domain.
  Evidence for the pathway: by sequence model
